MNXR119656: reaction in the MetaNetX namespace

Reaction: an oxidized cytochrome c552 (MNXM11248) + e(-) (MNXM861) = a reduced cytochrome c552 (MNXM11249)
Not balanced or not checked.
Compounds:
- an oxidized cytochrome c552 (MNXM11248; metacycM:Cytochromes-C552-Ox), C34H32FeN4O4S2*2, charge -1, SMILES [*]SC(C)C1=C(C)C2=CC3=C(C(C)S[*])C(C)=C4C=C5C(C)=C(CCC(=O)[O-])C6=[N+]5[Fe-]5(N7C(=CC1=[N+]25)C(C)=C(CCC(=O)[O-])C7=C6)N43
- e(-) (MNXM861; chebi:10545)
- a reduced cytochrome c552 (MNXM11249; metacycM:Cytochromes-C552-Red), C34H32FeN4O4S2*2, charge -2, SMILES [*]SC(C)C1=C(C)C2=CC3=C(C(C)S[*])C(C)=C4C=C5C(C)=C(CCC(=O)[O-])C6=[N+]5[Fe-2]5(N7C(=CC1=[N+]25)C(C)=C(CCC(=O)[O-])C7=C6)N43

The same reaction in each source database:
- MetaCyc RXN-15827: an oxidized cytochrome c552 + E- => a reduced cytochrome c552
- ModelSEED rxn44016: e- + Cytochromes-C552-Ox = Cytochromes-C552-Red
